Organism: Mus musculus
Source: UbiBrowser, known E3 ligase substrates

Substrates (1):
- Cdkn1c (cyclin dependent kinase inhibitor 1C): PMID 22199232

E3 family: F-box
E3 ubiquitin ligase: Fbxl12 (F-box and leucine-rich repeat protein 12)
